Transcription factor: SIRT2 (sirtuin 2)
Species: Homo sapiens
Database: OmniPath curated transcription factor targets

Targets, with the resources that list them (3):
- NEDD4 (NEDD4 E3 ubiquitin protein ligase): TRRUST; PMID 23175188
- CDKN1A (cyclin dependent kinase inhibitor 1A): TRRUST; PMID 14522900
- AFP (alpha fetoprotein): TRRUST; PMID 14522900
